EPRS1 (glutamyl-prolyl-tRNA synthetase)
Signalling relations curated in SPIKE. Organism: Homo sapiens.

Interacts with: YWHAZ [PMID 15161933]; RELB (Y2H) [PMID 14743216, 17145710]; RELA (Y2H) [PMID 14743216, 17145710]; IKBKB (Y2H) [PMID 14743216, 17145710]; IARS1 (Y2H) [PMID 10913161]; HSP90AA1 [PMID 10913161]; ARL4D (IP) [PMID 16169070]; MCC (Y2H) [PMID 17145710, 17353931]; MAP3K14 (Y2H) [PMID 14743216, 17145710]; NFKB2 (Y2H) [PMID 14743216, 17145710]; NFKBIB (Y2H) [PMID 17145710]; NFKBIE (Y2H) [PMID 17145710]; IKBKE (Y2H) [PMID 17145710, 17353931]; NELFCD (IP) [PMID 16169070]; MAP3K7 (Y2H) [PMID 14743216, 17145710]; TFE3 (Y2H) [PMID 17145710, 17353931]; RIPK3 (Y2H) [PMID 14743216, 17145710]; ATG12 (Y2H) [PMID 17145710]